NEW EMBO MEMBER’S REVIEW
NEW EMBO MEMBER’S REVIEW. Adam Hurlstone, et al. EMBO J. 2002 May 15;21(10):2303-2311. PMC126013, F4

Fig. 4. The Wnt/Wg signalling cascade. In unstimulated cells, APC shuttles β-catenin from the nucleus (; ) to a so-called ‘destruction complex’ in the cytoplasm, comprising axin/conductin and the serine (S)/threonine (T) kinases CKIα (casein kinase Iα) and GSK3. CKIα phosphorylation of β-catenin on S45 primes the subsequent sequential phosphorylation of T41, S37 and S33 residues by GSK3 (; ; ; ). Phospho-S33 and -S37 residues are recognized by the F-box protein β-TrCP, which comprises part of an E3 ubiquitin ligase complex (; ; ; ). Ubiquitylation of β-catenin induces its rapid degradation by the proteasome (). At low levels of free β-catenin, Tcfs bind Groucho proteins (Grgs), and repress transcription (; ). Wnt/Wg proteins constitute a large family of secreted cysteine-rich glycoproteins that function as ligands for members of the Frizzled (Fz) family of serpentine receptors () and the low density lipoprotein receptor-related proteins 5 and 6 (LRP5/6). The canonical Wnt signalling pathway is only activated when Wnt binds the extracellular domains of both proteins (). This results in inhibition of GSK3 by Dishevelled (Dvl) () and also in sequestration of axin by LRP5/6 (). Consequently, β-catenin is no longer phosphorylated and can accumulate in the cytoplasm and the nucleus, where in partnership with Tcfs it activates target gene expression (; ; ; ).

Text mining of the figure suggests these Homo sapiens genes: WNT6, WNT5A, FZD9, APC, TLE3, WNT7B, FZD8, WNT2, WNT3, DVL2, WNT8A, WNT7A, WNT9A, FZD7, WNT4, TLE7, DVL1, CTNNB1, FZD6, WNT1, WNT2B, FZD1, AXIN2, TLE1, TLE2, AXIN1, TLE4, TLE6, WNT16, FZD3, FZD5, FZD4, WNT3A, DVL3, WNT10A, WNT9B, WNT10B, WNT11, WNT8B, FZD2, WNT5B, FZD10
